Regulon: IscR regulon
Organism: Idiomarina loihiensis L2TR
Source: RegPrecise 3
Regulator type: Transcription factor
Regulation mode: activator (repressor)
Size: 12 genes in 5 operons
Method: comparative genomics reconstruction; positions are relative to the first gene's start codon
Biological process: Iron-sulfur cluster biogenesis
Effector: Iron-sulfur cluster redox state
Regulator family: Rrf2
Regulator locus tag: IL2041
Regulog: IscR - Alteromonadales

Regulated operons:
Operon ydhD
  Site: ATACCTGAGTGTTTTAATCAACCAT at -44 (score 5)
  ydhD (IL1804): Probable monothiol glutaredoxin ydhD
Operon sufB-sufC-sufD-sufS-sufA-sufT-sufE
  Site: AAAGTTGAGTGTTTTAGTCAGGTAT at -86 (score 5.9)
  sufB (IL0154): Iron-sulfur cluster assembly protein SufB
  sufC (IL0153): Iron-sulfur cluster assembly ATPase protein SufC
  sufD (IL0152): Iron-sulfur cluster assembly protein SufD
  sufS (IL0151): Cysteine desulfurase (EC 2.8.1.7), SufS subfamily
  sufA (IL0150): Iron binding protein SufA for iron-sulfur cluster assembly
  sufT (IL0149): Iron sulfur cluster assembly protein SufT
  sufE (IL0148): Sulfur acceptor protein SufE for iron-sulfur cluster assembly
Operon erpA
  Site: ATACTTGACCAAAATACTCAGGTAA at -64 (score 6.9)
  erpA (IL2240): ErpA, essential respiratory protein A / probable iron binding protein from the HesB_IscA_SufA family
Operon nfuA
  Site: ATACCCTAGTAATTTACTCAGGTAT at -45 (score 6.3)
  nfuA (IL0248): NfuA Fe-S protein maturation
Operon iscR-iscS
  Site: ATACTTGACTAAAATAGTCGGGAAT at -74 (score 7)
  iscR (IL2041): Iron-sulfur cluster regulator IscR
  iscS (IL2040): Cysteine desulfurase (EC 2.8.1.7), IscS subfamily
